Kinetic measurements of one enzymatic reaction
Citrus sinensis: (R)-limonene synthase (EC 4.2.3.20), A0A1C9J6A7. Source: Structural Characterization of Early Michaelis Complexes in the Reaction Catalyzed by (+)-Limonene Synthase from Citrus sinensis Using Fluorinated Substrate Analogues (PMID 28272876).
  forward direction; cofactor Mn2+; recombinant; concentration(Mn2+) 0.0004 M, concentration(2-Fluorogeranyl diphosphate) 0 to 2e-05 M, kcat 0.00054 ± 5e-05 s^-1

Reaction: 2-Fluorogeranyl diphosphate <-> Unknown + Diphosphate (SABIO-RK)